# Piperazine citrate (USP)
KEGG drug D02127
Also called: Piperazine citrate hydrate; Bryrel (TN)

Properties
Formula: (C6H8O7)2. (C4H10N2)3. xH2O

Efficacy
Anthelmintic

Targets
GABA-gated chloride channel

Classification
Anatomical Therapeutic Chemical (ATC) classification > P ANTIPARASITIC PRODUCTS, INSECTICIDES AND REPELLENTS > P02 ANTHELMINTICS > P02C ANTINEMATODAL AGENTS > P02CB Piperazine and derivatives > P02CB01 Piperazine
Risk category of Japanese OTC drugs > Second-class OTC drugs > Inorganic and organic chemicals > Piperazine
Antimicrobials > Antiparasitics > Antinematodal agents > Piperazine and derivatives

Comment
Piperazine derivative
ATC code: P02CB01
Chemical structure group: DG01023

Cross-references
CAS: 41372-10-5
PubChem: 7849188
LigandBox: D02127
